Pathway figure: Lignan biosynthetic pathway in Sesamum indicum
Paper: Lignans of Sesame (Sesamum indicum L.): A Comprehensive Review. Mebeaselassie Andargie, et al. Molecules. 2021 Feb;26(4):883. PMC7914952, F9

Caption: Lignan biosynthetic pathway in Sesamum indicum. 1 = laccase, 2 = dirigent protein, 3 = piperitol/sesamin synthase (CYP81Q1), 4 = sesamolin/sesaminol synthase (CYP92B14), 5 = UGT71A9, 6 = UGT94AG1, 7 = UGT94D1/UGT94AA2. Identified and postulated conversions are represented by solid and broken lines, respectively. The sequential conversion from pinoresinol to secoisolariciresinol and to matairesinol is proposed in sesame based on Forsythia intermedia biosynthetic pathway [,]. The convertion of sesamin to 7′-episesantalin has been recently proposed to occur in S. radiatum [].
